4-hydroxy-3-prenylbenzoate biosynthesis

Source: MetaCyc pathway diagram

Processes:
1. NAD+ + prephenate => CO2 + 4-hydroxyphenylpyruvate + NADH
   catalysed by: TyrA (inhibited by tyr); NovF
2. DMAPP + 4-hydroxyphenylpyruvate => 3-dimethylallyl-4-hydroxyphenylpyruvate + diphosphate
   catalysed by: NovQ (needs or is activated by Mg2+)
3. O2 + 3-dimethylallyl-4-hydroxyphenylpyruvate => 3-dimethylallyl-4-hydroxymandelate + CO2
   catalysed by: NovR
4. O2 + 3-dimethylallyl-4-hydroxymandelate => 3-dimethylallyl-4-hydroxybenzoate + H2O + CO2
   catalysed by: NovR

Identifier: PWY-7303
